A human gene variant entry

Variations:
- mutations; OmimVar: 600354

Networks:
- Spliceosome (nt06547)

Diseases:
- Spinal muscular atrophy (H00455)

This variant is SMN1 mutation.
KEGG variant 6606v1, Homo sapiens
Type: Loss of function
Gene: SMN1  survival motor neuron protein isoform d

References:
- Parsons DW et al. An 11 base pair duplication in exon 6 of the SMN gene produces a type I spinal muscular atrophy (SMA) phenotype: further evidence for SMN as the primary  SMA-determining gene. Hum Mol Genet 5:1727-32 (1996) PMID:8922999
